Candidate Homo sapiens genes, from OCR of the figure and alias matching: TFEB, PPP3R2, PPP3CA, PPP3CB, PPP3CC, PPP3R1, TRAF6

Caption: As described in the text and , mucolipin-1 plays an integral role in the mTORC1/TFEB nutrient response pathway – with the reported consequences of mucolipin-1's absence reviewed here. As described in the text, loss of mucolipin-1 removes the primary calcium source required to activate the phosphatase calcineurin, thus impairing TFEB dephosphorylation and its nuclear translocation (1-3). This may contribute to the mucolipin-1-deficient cell failing to properly respond to low nutrient availability via TFEB-mediated activation of the lysosomal network. (; ; ). A full review of the role of TFEB in regulating the lysosomal network has been recently presented elsewhere ().
Paper: Current concepts in the neuropathogenesis of mucolipidosis type IV. Lauren C. Boudewyn, et al. J Neurochem. ;148(5):669-689. PMC6239999, Figure 4
Pathway figure: Current concepts in the neuropathogenesis of mucolipidosis type IV
